Text mining of the figure suggests these Homo sapiens genes: PRC1, YY2, SIRT1

Caption: PcG proteins regulate chromatin structure through post-translational modifications, particularly histone tail methylation. PcG proteins and their functional antagonists, TrxG proteins, produce a bivalent state that is responsive to signaling events. Ancillary DNA-binding proteins, such as YY1 in the Pho repressive complex, aid recruitment of PRC1 and PRC2 to target genes. They interact with DNA and chromatin modifiers, including DNA methyl transferases, histone deacetylases, histone acetyltransferases, and the Jarid pathway proteins. H2A, histone 2A; H3, histone 3; Me, methyl group; PRC, polycomb repressive complex; Ubq, ubiquitin; PhoRC, Pho repressive complex. (From Reynolds et al., Transcriptional response of polycomb group genes to status epilepticus in mice is modified by prior exposure to epileptic preconditioning, Frontiers in Neurology, 6:46, 2015)
Paper: Epigenetic modulation of gene expression governs the brain’s response to injury. Roger P. Simon. Neurosci Lett. ;625:16-19. PMC4903900, F1
Pathway figure: Epigenetic modulation of gene expression governs the brain’s response to injury
